Pathway: glycolysis
Organism: Laribacter hongkongensis (strain HLHK9)

Class: Carbohydrate degradation

Sub-pathway: D-glyceraldehyde 3-phosphate and glycerone phosphate from D-glucose
Step 2 of 4: Glucose-6-phosphate isomerase, gene pgi (LHK_02316), UniProt C1DAI5, EC 5.3.1.9
  alpha-D-glucose 6-phosphate = beta-D-fructose 6-phosphate [RHEA:11816]
  Location: Cytoplasm
  Evidence for the pathway: by sequence model

Sub-pathway: pyruvate from D-glyceraldehyde 3-phosphate
Step 2 of 5: Phosphoglycerate kinase, gene pgk (LHK_00045), UniProt C1D9S8, EC 2.7.2.3
  (2R)-3-phosphoglycerate + ATP = (2R)-3-phospho-glyceroyl phosphate + ADP [RHEA:14801]
  Location: Cytoplasm
  Evidence for the pathway: by sequence model
Step 3 of 5: 2,3-bisphosphoglycerate-independent phosphoglycerate mutase, gene gpmI (LHK_02762), UniProt C1DDB1, EC 5.4.2.12
  (2R)-2-phosphoglycerate = (2R)-3-phosphoglycerate [RHEA:15901]
  Cofactors: Mn(2+)
  Evidence for the pathway: by sequence model
Step 4 of 5: Enolase, gene eno (LHK_00547), UniProt C1DCC3, EC 4.2.1.11
  (2R)-2-phosphoglycerate = phosphoenolpyruvate + H2O [RHEA:10164]
  Cofactors: Mg(2+)
  Location: Cytoplasm. Secreted. Cell surface
  Function: Catalyzes the reversible conversion of 2-phosphoglycerate (2-PG) into phosphoenolpyruvate (PEP). It is essential for the degradation of carbohydrates via glycolysis.
  Evidence for the pathway: by sequence model
